Category: Leukopenia
Organism: Homo sapiens
Source: DisGeNet, disease

Members (8):
1. ASPG, CSF3, IFNA2, IL2, IL3, MTHFR, NAT2, TPMT